# 30S ribosomal protein S21 (rpsU, UniProt P68679)

Organism: Escherichia coli K-12

## Reactions it takes part in
30S ribosomal subunit protein S21 => 30S ribosomal protein S21